# FOXN1
Type: protein
Organism: Homo sapiens
Identifier: O15353
Protein name: Forkhead box protein N1

Curated causal relations that act on it:
- HOXC13 (Homeobox protein Hox-C13) increases the expression of FOXN1 by transcriptional regulation (indirect).
  Evidence (PMID 21191399; Homo sapiens): Hoxc13-dependent activation of foxn1 is part of a regulatory cascade controlling the expression of terminal differentiation markers.